EC 1.1.3.7: aryl-alcohol oxidase (BRENDA) (part 5 of 5)
Reaction: an aromatic primary alcohol + O2 = an aromatic aldehyde + H2O2

Kadowaki, M.; Higasi, P.; de Godoy, M.; de Araujo, E.; Godoy, A.; Prade, R.; Polikarpov, I. Enzymatic versatility and thermostability of a new aryl-alcohol oxidase from Thermothelomyces thermophilus M77 (2020), Biochim. Biophys. Acta, 1864, 129681 .
Organisms: Thermothelomyces thermophilus, Thermothelomyces thermophilus DSM 1799
Protein: G2PZJ2 [Thermothelomyces thermophilus, Thermothelomyces thermophilus DSM 1799]
Substrates and products: 5-hydroxymethylfurfural + O2 -> 2,5-diformylfuran + 5-formylfuran-2-carboxylic acid + H2O2 [Thermothelomyces thermophilus, Thermothelomyces thermophilus DSM 1799]; anisyl alcohol + O2 -> anisyl aldehyde + H2O2 [Thermothelomyces thermophilus, Thermothelomyces thermophilus DSM 1799]; cinnamyl alcohol + O2 -> cinnamyl aldehyde + H2O2 [Thermothelomyces thermophilus, Thermothelomyces thermophilus DSM 1799]; no substrates: glucose, cellobiose, methanol [Thermothelomyces thermophilus, Thermothelomyces thermophilus DSM 1799]; veratryl alcohol + O2 -> veratraldehyde + H2O2 [Thermothelomyces thermophilus, Thermothelomyces thermophilus DSM 1799]
Cofactors: FAD (molar ration of FAD to purified enzyme is 0.69) [Thermothelomyces thermophilus]
Metals and ions: Ba2+ (1 mM, 62% of initial activity) [Thermothelomyces thermophilus]; Cu2+ (1 mM, 49% of initial activity) [Thermothelomyces thermophilus]; ethanol (20%, 93% of initial activity) [Thermothelomyces thermophilus]; Fe2+ (1 mM, 93% of initial activity) [Thermothelomyces thermophilus]; Mg2+ (1 mM, 91of initial activity) [Thermothelomyces thermophilus]; SDS (1%,81% of initial activity) [Thermothelomyces thermophilus]
Activators (+): Ca2+ (1 mM, 119% of initial activity) [Thermothelomyces thermophilus]; Co2+ (1 mM, 111% of initial activity) [Thermothelomyces thermophilus]; K+ (1 mM, 106% of initial activity) [Thermothelomyces thermophilus]; Sr2+ (1 mM, 106% of initial activity) [Thermothelomyces thermophilus]
KM: 0.47 mM for veratryl alcohol (pH 6, 30°C) [Thermothelomyces thermophilus]; 0.49 mM for cinnamyl alcohol (pH 6, 30°C) [Thermothelomyces thermophilus]; 1.03 mM for anisyl alcohol (pH 6, 30°C) [Thermothelomyces thermophilus]; 13.02 mM for 5-hydroxymethylfurfural (pH 6, 30°C) [Thermothelomyces thermophilus]
kcat: 0.0008 s-1 for 5-hydroxymethylfurfural (pH 6, 30°C) [Thermothelomyces thermophilus]; 0.0053 s-1 for veratryl alcohol (pH 6, 30°C) [Thermothelomyces thermophilus]; 0.0069 s-1 for cinnamyl alcohol (pH 6, 30°C) [Thermothelomyces thermophilus]; 0.0075 s-1 for anisyl alcohol (pH 6, 30°C) [Thermothelomyces thermophilus]
kcat/KM: 0.001 mM-1 s-1 for 5-hydroxymethylfurfural (pH 6, 30°C) [Thermothelomyces thermophilus]; 0.008 mM-1 s-1 for anisyl alcohol (pH 6, 30°C) [Thermothelomyces thermophilus]; 0.011 mM-1 s-1 for veratryl alcohol (pH 6, 30°C) [Thermothelomyces thermophilus]; 0.014 mM-1 s-1 for cinnamyl alcohol (pH 6, 30°C) [Thermothelomyces thermophilus]
Post-translational modification: glycoprotein (enzyme shows about 14% glycosylation) [Thermothelomyces thermophilus]
Subunits: monomer (1 * 68300, calculated from sequence) [Thermothelomyces thermophilus]
Molecular weight: 79500 Da (MALDI-TOF mass spectrometry) [Thermothelomyces thermophilus]
pH optimum: 7 [Thermothelomyces thermophilus]
Temperature optimum: 50 °C [Thermothelomyces thermophilus]
Thermal stability: 60 °C (half-life 10 min in absence of Ca2+, in presence of Ca2+ activity is maintained for 2 h) [Thermothelomyces thermophilus]
Crystal structure: to 2.6 A resolution [Thermothelomyces thermophilus]
Cloning: expression in Aspergillus nidulans [Thermothelomyces thermophilus]
Purification: recombinant protein [Thermothelomyces thermophilus]
Names used: GMC oxidoreductase-like protein [Thermothelomyces thermophilus]; MYCTH_2299749 [Thermothelomyces thermophilus]

Vina-Gonzalez, J.; Martinez, A.T.; Guallar, V.; Alcalde, M. Sequential oxidation of 5-hydroxymethylfurfural to furan-2,5-dicarboxylic acid by an evolved aryl-alcohol oxidase (2020), Biochim. Biophys. Acta, 1868, 140293 .
Organisms: Pleurotus eryngii
Protein: aao (O94219) (cf. EC 1.1.3.47)
Substrates and products: 2,5-diformylfuran + O2 -> formylfurancarboxylic acid + ?; 4-anisaldehyde + O2 -> 4-anisic acid + H2O2; 4-methoxybenzyl alcohol + O2 -> 4-methoxybenzyl aldehyde + H2O2; 5-hydroxymethylfurfural + O2 -> 2,5-diformylfuran + H2O2; formylfurancarboxylic acid + O2 -> 2,5-furandicarboxylic acid + H2O2; for complete oxidation of 5-hydroxymethylfurfural, the rate-limiting step lies in the final oxidation of the intermediate 5-formyl-furancarboxylic acid to 2,5-furandicarboxylic acid. Wild-type AAO is not able to catalyze 5-formyl-furancarboxylic acid oxidation
KM: 1.6 mM for 5-hydroxymethylfurfural (wild-type, pH 6, 25°C); 12.4 mM for 5-hydroxymethylfurfural (mutant H91N/L170M/F501W, pH 6, 25°C); 13 mM for 5-hydroxymethylfurfural (mutant H91N/L170M, pH 6, 25°C)
kcat: 0.67 s-1 for 5-hydroxymethylfurfural (wild-type, pH 6, 25°C); 6.8 s-1 for 5-hydroxymethylfurfural (mutant H91N/L170M, pH 6, 25°C); 18.8 s-1 for 5-hydroxymethylfurfural (mutant H91N/L170M/F501W, pH 6, 25°C)
kcat/KM: 0.42 mM-1 s-1 for 5-hydroxymethylfurfural (wild-type, pH 6, 25°C); 0.52 mM-1 s-1 for 5-hydroxymethylfurfural (mutant H91N/L170M, pH 6, 25°C); 1.51 mM-1 s-1 for 5-hydroxymethylfurfural (mutant H91N/L170M/F501W, pH 6, 25°C)
Variants: H91N/L170M (mutant with increased activity on 5-hydroxymethylfurfural and its oxidation products); H91N/L170M/F501W (mutant with increased activity on 5-hydroxymethylfurfural and its oxidation products); H91N/L170M/I500M/F501W (mutant with increased activity on 5-hydroxymethylfurfural and its oxidation products)

Liu, E.; Li, M.; Abdella, A.; Wilkins, M. Development of a cost-effective medium for submerged production of fungal aryl alcohol oxidase using a genetically modified Aspergillus nidulans strain (2020), Biores. Technol., 305, 123038 .
Organisms: Thermothelomyces thermophilus, Thermothelomyces thermophilus DSM 1799
Protein: G2PZJ2 [Thermothelomyces thermophilus, Thermothelomyces thermophilus DSM 1799]
Application: synthesis (high-yield production of AAO in submerged culture using a recombinant Aspergillus nidulans strain grown on corn steep liquor. The optimum medium component concentrations are 61.0 g/l maltose, 26.4 g/L corn steep liquor, and 13.8 g/l NaNO3. The greatest AAO activity achieved is 1021 U/l with a protein concentration of 0.75 g/l) [Thermothelomyces thermophilus]
Names used: MYCTH_2299749 [Thermothelomyces thermophilus]

Liu, E.; Wilkins, M. Process optimization and scale-up production of fungal aryl alcohol oxidase from genetically modified Aspergillus nidulans in stirred-tank bioreactor (2020), Biores. Technol., 315, 123792 .
Organisms: Thermothelomyces thermophilus, Thermothelomyces thermophilus DSM 1799
Protein: G2PZJ2 [Thermothelomyces thermophilus, Thermothelomyces thermophilus DSM 1799]
Application: synthesis (production of AAO using Aspergillus nidulans in a stirred-tank bioreactor. pH control significantly affects protein production and increasing dissolved oxygen level stimulates AAO production. The greatest AAO activity (1906 U/l) and protein concentration (1.19 g/l) are achieved in 48 h at 60% dissolved oxygen with pH controlled at 6.0. The yield and productivity (in 48 h) are 31.2 U/g maltose and 39.7 U/l/h, respectively) [Thermothelomyces thermophilus]
Names used: MYCTH_2299749 [Thermothelomyces thermophilus]

Vina-Gonzalez, J.; Elbl, K.; Ponte, X.; Valero, F.; Alcalde, M. Functional expression of aryl-alcohol oxidase in Saccharomyces cerevisiae and Pichia pastoris by directed evolution (2018), Biotechnol. Bioeng., 115, 1666-1674 .
Organisms: Pleurotus eryngii
Protein: aao (O94219)
Substrates and products: 2,4-hexadien-1-ol + 2 O2 -> 2,4-hexadienal + 2 H2O2; 4-methoxybenzyl alcohol + O2 -> 4-methoxybenzyl aldehyde + H2O2; benzyl alcohol + O2 -> benzyl aldehyde + H2O2; veratryl alcohol + O2 -> veratryl aldehyde + H2O2
KM: 0.022 mM for 4-methoxybenzyl alcohol (recombinant protein from glycosylation-deficient Saccharomyces cerevisiae, pH 6, 25°C); 0.023 mM for 4-methoxybenzyl alcohol (recombinant protein from wild-type Saccharomyces cerevisiae, pH 6, 25°C); 0.037 mM for 4-methoxybenzyl alcohol (recombinant protein from wild-type Pichia pastoris, pH 6, 25°C); 0.095 mM for 2,4-hexadien-1-ol (recombinant protein from glycosylation-deficient Saccharomyces cerevisiae, pH 6, 25°C); 0.096 mM for 2,4-hexadien-1-ol (recombinant protein from wild-type Saccharomyces cerevisiae, pH 6, 25°C); 0.106 mM for 2,4-hexadien-1-ol (recombinant protein from wild-type Pichia pastoris, pH 6, 25°C); 0.34 mM for veratryl alcohol (recombinant protein from wild-type Saccharomyces cerevisiae, pH 6, 25°C); 0.36 mM for veratryl alcohol (recombinant protein from glycosylation-deficient Saccharomyces cerevisiae, pH 6, 25°C); 0.37 mM for benzyl alcohol (recombinant protein from wild-type Saccharomyces cerevisiae, pH 6, 25°C); 0.38 mM for benzyl alcohol (recombinant protein from glycosylation-deficient Saccharomyces cerevisiae, pH 6, 25°C); 0.41 mM for veratryl alcohol (recombinant protein from wild-type Pichia pastoris, pH 6, 25°C); 0.44 mM for benzyl alcohol (recombinant protein from wild-type Pichia pastoris, pH 6, 25°C)
kcat: 15.1 s-1 for benzyl alcohol (recombinant protein from wild-type Saccharomyces cerevisiae, pH 6, 25°C); 23.4 s-1 for benzyl alcohol (recombinant protein from glycosylation-deficient Saccharomyces cerevisiae, pH 6, 25°C); 24.6 s-1 for veratryl alcohol (recombinant protein from wild-type Saccharomyces cerevisiae, pH 6, 25°C); 34.4 s-1 for benzyl alcohol (recombinant protein from wild-type Pichia pastoris, pH 6, 25°C); 36.8 s-1 for veratryl alcohol (recombinant protein from glycosylation-deficient Saccharomyces cerevisiae, pH 6, 25°C); 41 s-1 for 4-methoxybenzyl alcohol (recombinant protein from wild-type Saccharomyces cerevisiae, pH 6, 25°C); 47 s-1 for 2,4-hexadien-1-ol (recombinant protein from wild-type Saccharomyces cerevisiae, pH 6, 25°C); 56.9 s-1 for 4-methoxybenzyl alcohol (recombinant protein from glycosylation-deficient Saccharomyces cerevisiae, pH 6, 25°C); 56.9 s-1 for veratryl alcohol (recombinant protein from wild-type Pichia pastoris, pH 6, 25°C); 62 s-1 for 2,4-hexadien-1-ol (recombinant protein from glycosylation-deficient Saccharomyces cerevisiae, pH 6, 25°C); 70 s-1 for 4-methoxybenzyl alcohol (recombinant protein from wild-type Pichia pastoris, pH 6, 25°C); 89 s-1 for 2,4-hexadien-1-ol (recombinant protein from wild-type Pichia pastoris, pH 6, 25°C)
kcat/KM: 41 mM-1 s-1 for benzyl alcohol (recombinant protein from wild-type Saccharomyces cerevisiae, pH 6, 25°C); 62 mM-1 s-1 for benzyl alcohol (recombinant protein from glycosylation-deficient Saccharomyces cerevisiae, pH 6, 25°C); 72 mM-1 s-1 for veratryl alcohol (recombinant protein from wild-type Saccharomyces cerevisiae, pH 6, 25°C); 78 mM-1 s-1 for benzyl alcohol (recombinant protein from wild-type Pichia pastoris, pH 6, 25°C); 102 mM-1 s-1 for veratryl alcohol (recombinant protein from glycosylation-deficient Saccharomyces cerevisiae, pH 6, 25°C); 139 mM-1 s-1 for veratryl alcohol (recombinant protein from wild-type Pichia pastoris, pH 6, 25°C); 456 mM-1 s-1 for 2,4-hexadien-1-ol (recombinant protein from wild-type Saccharomyces cerevisiae, pH 6, 25°C); 653 mM-1 s-1 for 2,4-hexadien-1-ol (recombinant protein from glycosylation-deficient Saccharomyces cerevisiae, pH 6, 25°C); 840 mM-1 s-1 for 2,4-hexadien-1-ol (recombinant protein from wild-type Pichia pastoris, pH 6, 25°C); 1782 mM-1 s-1 for 4-methoxybenzyl alcohol (recombinant protein from wild-type Saccharomyces cerevisiae, pH 6, 25°C); 1909 mM-1 s-1 for 4-methoxybenzyl alcohol (recombinant protein from wild-type Pichia pastoris, pH 6, 25°C); 2586 mM-1 s-1 for 4-methoxybenzyl alcohol (recombinant protein from glycosylation-deficient Saccharomyces cerevisiae, pH 6, 25°C)
Post-translational modification: glycoprotein (recombinant protein from wild-type Saccharomyces cerevisiae, 60% glycosylation)
Variants: H91N/L170M (expression variant carrying 4 mutations in the chimeric signal peptide (prealphaproK), plus mutations H91N/L170M in the mature protein, shows increased secretion upon expression in Pichia pastoris and Saccharomyces cerevisiae)
Subunits: x * 150000, recombinant protein from wild-type Saccharomyces cerevisiae, x * 63000, recombinant protein from glycosylation-deficient Saccharomyces cerevisiae, x * 63000, recombinant protein from wild-type Pichia pastoris
pI: 4.5 (isoelelctric focusing, recombinant protein from wild-type Pichia pastoris); 4.6 (isoelectric focusing, recombinant protein from glycosylation-deficient Saccharomyces cerevisiae); 4.8 (isoelectric focusing, recombinant protein from wild-type Saccharomyces cerevisiae)
Thermal stability: 61.2 °C (melting temperature, recombinant protein from glycosylation-deficient Saccharomyces cerevisiae); 61.3 °C (melting temperature, recombinant protein from wild-type Pichia pastoris); 63 °C (melting temperature, recombinant protein from wild-type Saccharomyces cerevisiae)
Application: synthesis (expression variant carrying 4 mutations in the chimeric signal peptide (prealphaproK), plus mutations H91N/L170M in the mature protein, shows 350fold improved secretion (4.5 mg/l) in Saccharomyces cerevisiae and is stable. Expression in Pichia pastoris and fermentation in a fed-batch bioreactor enhances production to 25 mg/l. Both recombinant AAO from Saccharomyces cerevisiae and Pichia pastoris are subjected to the same N-terminal processing and have a similar pH activity profile, they differ in their kinetic parameters and thermostability)

Serrano, A.; Calvino, E.; Carro, J.; Sanchez-Ruiz, M.I.; Canada, F.J.; Martinez, A.T. Complete oxidation of hydroxymethylfurfural to furandicarboxylic acid by aryl-alcohol oxidase (2019), Biotechnol. Biofuels, 12, 217 .
Organisms: Pleurotus eryngii
Protein: aao (O94219) (cf. EC 1.1.3.47)
Substrates and products: 2,5-diformylfuran + O2 -> formylfurancarboxylic acid + ?; 4-anisaldehyde + O2 -> 4-anisic acid + H2O2; 4-methoxybenzyl alcohol + O2 -> 4-methoxybenzyl aldehyde + H2O2; 5-hydroxymethylfurfural + O2 -> 2,5-diformylfuran + H2O2; formylfurancarboxylic acid + O2 -> 2,5-furandicarboxylic acid + H2O2
Inhibitors (-): H2O2 (inhibitory to the oxidation of formylfurancarboxylic acid, oxidation activities of AAO on 5-hydroxymethylfurfural and 2,5-diformylfuran are independent of the presence of H2O2)
KM: 0.028 mM for 4-methoxybenzyl alcohol (pH 6, 25°C, presence of 6 mM formylfurancarboxylic acid); 0.031 mM for 4-methoxybenzyl alcohol (pH 6, 25°C, presence of 15 mM H2O2); 0.0318 mM for 4-methoxybenzyl alcohol (pH 6, 25°C); 0.0335 mM for 4-methoxybenzyl alcohol (pH 6, 25°C, presence of 1 mM H2O2); 0.038 mM for 4-methoxybenzyl alcohol (pH 6, 25°C, presence of 0.8 mM formylfurancarboxylic acid)
kcat: 0.11 s-1 for 4-anisaldehyde (pH 6, 25°C, presence of 1 mM H2O2); 0.11 s-1 for 4-anisaldehyde (pH 6, 25°C, presence of 15 mM H2O2); 0.12 s-1 for 4-anisaldehyde (pH 6, 25°C); 1.03 s-1 for 4-methoxybenzyl alcohol (pH 6, 25°C, presence of 6 mM formylfurancarboxylic acid); 1.32 s-1 for 4-methoxybenzyl alcohol (pH 6, 25°C, presence of 0.8 mM formylfurancarboxylic acid); 97 s-1 for 4-methoxybenzyl alcohol (pH 6, 25°C, presence of 15 mM H2O2); 104 s-1 for 4-methoxybenzyl alcohol (pH 6, 25°C, presence of 1 mM H2O2); 108 s-1 for 4-methoxybenzyl alcohol (pH 6, 25°C)
kcat/KM: 2080 mM-1 s-1 for 4-methoxybenzyl alcohol (pH 6, 25°C, presence of 0.8 mM formylfurancarboxylic acid); 2250 mM-1 s-1 for 4-methoxybenzyl alcohol (pH 6, 25°C, presence of 6 mM formylfurancarboxylic acid); 3100 mM-1 s-1 for 4-methoxybenzyl alcohol (pH 6, 25°C, presence of 1 mM H2O2); 3120 mM-1 s-1 for 4-methoxybenzyl alcohol (pH 6, 25°C, presence of 15 mM H2O2); 3390 mM-1 s-1 for 4-methoxybenzyl alcohol (pH 6, 25°C)
Variants: F397Y (mutant shows improved production of 2,5-furandicarboxylic acid, with 70% yield); F501H (mutant shows improved production of 2,5-furandicarboxylic acid, with 97% yield); I500M (mutant shows improved production of 2,5-furandicarboxylic acid, with 80% yield); I500M/F501 W (mutant shows improved production of 2,5-furandicarboxylic acid, reaching a total turnover number over 16,000 in presence of 15 mM 5-hydroxymethylfurfural)
Application: synthesis (AAO is able to produce 2,5-furandicarboxylic acid from formylfurancarboxylic acid, allowing full oxidation of 5-hydroxymethylfurfural. During 5-hydroxymethylfurfural reactions, an inhibitory effect of the H2O2 produced in the first two oxidation steps is the cause of the lack of AAO activity on formylfurancarboxylic acid. 5-Hydroxymethylfurfural is successfully converted into 2,5-furandicarboxylic acid when the AAO reaction is carried out in the presence of catalase)

Cleveland, M.; Lafond, M.; Xia, F.; Chung, R.; Mulyk, P.; Hein, J.; Brumer, H. Two Fusarium copper radical oxidases with high activity on aryl alcohols (2021), Biotechnol. Biofuels, 14, 138 .
Organisms: Fusarium graminearum, Fusarium graminearum ATCC MYA-4620, Fusarium oxysporum f. sp. lycopersici, Fusarium oxysporum f. sp. lycopersici 4287
Protein: FGRAMPH1_01T13185 (E6PBP1) (cf. EC 1.1.3.47, EC 1.1.3.9) [Fusarium graminearum, Fusarium graminearum ATCC MYA-4620]; E6PBN4 (cf. EC 1.1.3.47, EC 1.1.3.9) [Fusarium oxysporum f. sp. lycopersici, Fusarium oxysporum f. sp. lycopersici 4287]
Substrates and products: 2,5-diformylfuran + O2 -> 5-formylfuran-2-carboxylic acid + ? [Fusarium oxysporum f. sp. lycopersici, Fusarium graminearum]; 3-methoxybenzyl alcohol + O2 -> 3-methoxybenzaldehyde + H2O2 [Fusarium oxysporum f. sp. lycopersici, Fusarium graminearum, Fusarium oxysporum f. sp. lycopersici 4287, Fusarium graminearum ATCC MYA-4620]; 4-methoxybenzyl alcohol + O2 -> 4-methoxybenzaldehyde + H2O2 [Fusarium oxysporum f. sp. lycopersici, Fusarium graminearum, Fusarium oxysporum f. sp. lycopersici 4287, Fusarium graminearum ATCC MYA-4620]; 5-(hydroxymethyl)furan-2-carboxylic acid + O2 -> furan-2,5-dicarboxylic acid + ? [Fusarium oxysporum f. sp. lycopersici, Fusarium graminearum]; 5-hydroxymethylfurfural + O2 -> 2,5-diformylfuran + H2O2 [Fusarium oxysporum f. sp. lycopersici, Fusarium graminearum]; benzyl alcohol + O2 -> benzaldehyde + H2O2 [Fusarium oxysporum f. sp. lycopersici, Fusarium graminearum, Fusarium oxysporum f. sp. lycopersici 4287, Fusarium graminearum ATCC MYA-4620]; cinnamyl alcohol + O2 -> cinnamaldehyde + H2O2 [Fusarium oxysporum f. sp. lycopersici, Fusarium graminearum, Fusarium oxysporum f. sp. lycopersici 4287, Fusarium graminearum ATCC MYA-4620]; enzyme displays weak activity on carbohydrates [Fusarium oxysporum f. sp. lycopersici, Fusarium graminearum, Fusarium oxysporum f. sp. lycopersici 4287, Fusarium graminearum ATCC MYA-4620]; veratryl alcohol + O2 -> veratryl aldehyde + H2O2 [Fusarium oxysporum f. sp. lycopersici, Fusarium graminearum]
KM: 3 mM for veratryl alcohol (pH 7.5, 25°C) [Fusarium oxysporum f. sp. lycopersici]; 3.1 mM for 5-(hydroxymethyl)furan-2-carboxylic acid (pH 7.5, 25°C) [Fusarium oxysporum f. sp. lycopersici]; 3.7 mM for veratryl alcohol (pH 7.5, 25°C) [Fusarium graminearum]; 3.7 mM for 2,5-diformylfuran (pH 7.5, 25°C) [Fusarium oxysporum f. sp. lycopersici]; 4.4 mM for 5-(hydroxymethyl)furan-2-carboxylic acid (pH 7.5, 25°C) [Fusarium graminearum]; 6.5 mM for 3-Methoxybenzyl alcohol (pH 7.5, 25°C) [Fusarium graminearum]; 6.7 mM for 3-Methoxybenzyl alcohol (pH 7.5, 25°C) [Fusarium oxysporum f. sp. lycopersici]; 10 mM for 2,5-diformylfuran (pH 7.5, 25°C) [Fusarium graminearum]; 14 mM for 5-hydroxymethylfurfural (pH 7.5, 25°C) [Fusarium graminearum]; 17 mM for 5-hydroxymethylfurfural (pH 7.5, 25°C) [Fusarium oxysporum f. sp. lycopersici]; 30 mM for benzyl alcohol (pH 7.5, 25°C) [Fusarium oxysporum f. sp. lycopersici]; 51 mM for 4-methoxybenzyl alcohol (pH 7.5, 25°C) [Fusarium oxysporum f. sp. lycopersici]; 59 mM for 4-methoxybenzyl alcohol (pH 7.5, 25°C) [Fusarium graminearum]; 86 mM for benzyl alcohol (pH 7.5, 25°C) [Fusarium graminearum]
kcat: 1.4 s-1 for 2,5-diformylfuran (pH 7.5, 25°C) [Fusarium oxysporum f. sp. lycopersici]; 3.6 s-1 for 2,5-diformylfuran (pH 7.5, 25°C) [Fusarium graminearum]; 3.8 s-1 for 5-(hydroxymethyl)furan-2-carboxylic acid (pH 7.5, 25°C) [Fusarium graminearum]; 5.2 s-1 for 5-(hydroxymethyl)furan-2-carboxylic acid (pH 7.5, 25°C) [Fusarium oxysporum f. sp. lycopersici]; 25 s-1 for veratryl alcohol (pH 7.5, 25°C) [Fusarium oxysporum f. sp. lycopersici]; 26 s-1 for 5-hydroxymethylfurfural (pH 7.5, 25°C) [Fusarium oxysporum f. sp. lycopersici]; 29 s-1 for 5-hydroxymethylfurfural (pH 7.5, 25°C) [Fusarium graminearum]; 31 s-1 for benzyl alcohol (pH 7.5, 25°C) [Fusarium oxysporum f. sp. lycopersici]; 32 s-1 for 4-methoxybenzyl alcohol (pH 7.5, 25°C) [Fusarium graminearum]; 34 s-1 for 4-methoxybenzyl alcohol (pH 7.5, 25°C) [Fusarium oxysporum f. sp. lycopersici]; 34 s-1 for 3-Methoxybenzyl alcohol (pH 7.5, 25°C) [Fusarium oxysporum f. sp. lycopersici]; 37 s-1 for benzyl alcohol (pH 7.5, 25°C) [Fusarium graminearum]; 41 s-1 for veratryl alcohol (pH 7.5, 25°C) [Fusarium graminearum]; 52 s-1 for 3-Methoxybenzyl alcohol (pH 7.5, 25°C) [Fusarium graminearum]
kcat/KM: 0.29 mM-1 s-1 for 4-methoxybenzyl alcohol (pH 7.5, 25°C) [Fusarium oxysporum f. sp. lycopersici]; 0.36 mM-1 s-1 for 2,5-diformylfuran (pH 7.5, 25°C) [Fusarium graminearum]; 0.38 mM-1 s-1 for 2,5-diformylfuran (pH 7.5, 25°C) [Fusarium oxysporum f. sp. lycopersici]; 0.43 mM-1 s-1 for benzyl alcohol (pH 7.5, 25°C) [Fusarium graminearum]; 0.54 mM-1 s-1 for 4-methoxybenzyl alcohol (pH 7.5, 25°C) [Fusarium graminearum]; 0.86 mM-1 s-1 for 5-(hydroxymethyl)furan-2-carboxylic acid (pH 7.5, 25°C) [Fusarium graminearum]; 1 mM-1 s-1 for benzyl alcohol (pH 7.5, 25°C) [Fusarium oxysporum f. sp. lycopersici]; 1.5 mM-1 s-1 for 5-hydroxymethylfurfural (pH 7.5, 25°C) [Fusarium oxysporum f. sp. lycopersici]; 1.7 mM-1 s-1 for 5-(hydroxymethyl)furan-2-carboxylic acid (pH 7.5, 25°C) [Fusarium oxysporum f. sp. lycopersici]; 2.1 mM-1 s-1 for 5-hydroxymethylfurfural (pH 7.5, 25°C) [Fusarium graminearum]; 3 mM-1 s-1 for cinnamyl alcohol (pH 7.5, 25°C) [Fusarium graminearum]; 3.2 mM-1 s-1 for cinnamyl alcohol (pH 7.5, 25°C) [Fusarium oxysporum f. sp. lycopersici]; 5.1 mM-1 s-1 for 3-Methoxybenzyl alcohol (pH 7.5, 25°C) [Fusarium oxysporum f. sp. lycopersici]; 8 mM-1 s-1 for 3-Methoxybenzyl alcohol (pH 7.5, 25°C) [Fusarium graminearum]; 8.3 mM-1 s-1 for veratryl alcohol (pH 7.5, 25°C) [Fusarium oxysporum f. sp. lycopersici]; 11 mM-1 s-1 for veratryl alcohol (pH 7.5, 25°C) [Fusarium graminearum]
pH optimum: 7.5 [Fusarium oxysporum f. sp. lycopersici, Fusarium graminearum]
pH range: 5-10 [Fusarium oxysporum f. sp. lycopersici, Fusarium graminearum]
Cloning: expression in Pichia pastoris [Fusarium oxysporum f. sp. lycopersici, Fusarium graminearum]
Purification: recombinant protein [Fusarium oxysporum f. sp. lycopersici, Fusarium graminearum]
Names used: GaoB [Fusarium oxysporum f. sp. lycopersici]

Tamaru, Y.; Umezawa, K.; Yoshida, M. Characterization of an aryl-alcohol oxidase from the plant saprophytic basidiomycete Coprinopsis cinerea with broad substrate specificity against aromatic alcohols (2018), Biotechnol. Lett., 40, 1077-1086 .
Organisms: Coprinopsis cinerea
Protein: A0A2Z5WP81
Substrates and products: (2E,4E)-hexa-2,4-dien-1-ol + O2 -> ? + H2O2 (282% of the activity with benzyl alcohol); 2,4-dimethoxybenzyl alcohol + O2 -> 2,4-dimethoxybenzyl aldehyde + H2O2 (286% of the activity with benzyl alcohol); 2-anisyl alcohol + O2 -> 2-anisyl aldehyde + H2O2 (96% of the activity with benzyl alcohol); 3-anisyl alcohol + O2 -> 3-anisyl aldehyde + H2O2 (297% of the activity with benzyl alcohol); 3-hydroxybenzyl alcohol + O2 -> 3-hydroxybenzyl aldehyde + H2O2 (221% of the activity with benzyl alcohol); 4-anisyl alcohol + O2 -> 4-anisyl aldehyde + H2O2 (298% of the activity with benzyl alcohol); 4-hydroxybenzyl alcohol + O2 -> 4-hydroxybenzyl aldehyde + H2O2 (207% of the activity with benzyl alcohol); benzyl alcohol + O2 -> benzaldehyde + H2O2; benzyl alcohol + O2 -> benzyl aldehyde + H2O2; cinnamyl alcohol + O2 -> cinnamyl aldehyde + H2O2 (289% of the activity with benzyl alcohol); isovanillyl alcohol + O2 -> isovanillyl aldehyde + H2O2 (73% of the activity with benzyl alcohol); no activity with mono- and disaccharides. No electron acceptor: DCIP; vanillyl alcohol + O2 -> vanillyl aldehyde + H2O2; veratryl alcohol + O2 -> veratryl aldehyde + H2O2 (318% of the activity with benzyl alcohol)
Cofactors: FAD
KM: 0.0012 mM for benzyl alcohol (wild-type, pH 7, 25°C); 0.004 mM for 3-anisyl alcohol (wild-type, pH 7, 25°C); 0.0057 mM for 3-Hydroxybenzyl alcohol (wild-type, pH 7, 25°C); 0.0059 mM for benzyl alcohol (mutant L416W, pH 7, 25°C); 0.0063 mM for Vanillyl alcohol (wild-type, pH 7, 25°C); 0.007 mM for (2E,4E)-hexa-2,4-dien-1-ol (mutant L416W, pH 7, 25°C); 0.0076 mM for 4-anisyl alcohol (mutant L416W, pH 7, 25°C); 0.0079 mM for benzyl alcohol (mutant L416F, pH 7, 25°C); 0.012 mM for 4-anisyl alcohol (wild-type, pH 7, 25°C); 0.0156 mM for (2E,4E)-hexa-2,4-dien-1-ol (wild-type, pH 7, 25°C); 0.0164 mM for (2E,4E)-hexa-2,4-dien-1-ol (mutant L416F, pH 7, 25°C); 0.019 mM for 4-anisyl alcohol (mutant L416F, pH 7, 25°C); 0.031 mM for 3-anisyl alcohol (mutant L416W, pH 7, 25°C); 0.034 mM for 3-anisyl alcohol (mutant L416F, pH 7, 25°C); 0.042 mM for isovanillyl alcohol (wild-type, pH 7, 25°C); 0.0483 mM for veratryl alcohol (wild-type, pH 7, 25°C); 0.0563 mM for 4-Hydroxybenzyl alcohol (wild-type, pH 7, 25°C); 0.154 mM for isovanillyl alcohol (mutant L416W, pH 7, 25°C); 0.163 mM for 4-Hydroxybenzyl alcohol (mutant L416F, pH 7, 25°C); 0.279 mM for 3-Hydroxybenzyl alcohol (mutant L416W, pH 7, 25°C); 0.301 mM for 3-Hydroxybenzyl alcohol (mutant L416F, pH 7, 25°C); 0.318 mM for isovanillyl alcohol (mutant L416F, pH 7, 25°C); 0.419 mM for Vanillyl alcohol (mutant L416W, pH 7, 25°C); 0.424 mM for veratryl alcohol (mutant L416F, pH 7, 25°C); 0.466 mM for 4-Hydroxybenzyl alcohol (mutant L416W, pH 7, 25°C); 0.686 mM for veratryl alcohol (mutant L416W, pH 7, 25°C); 0.98 mM for Vanillyl alcohol (mutant L416F, pH 7, 25°C)
kcat: 0.54 s-1 for 4-Hydroxybenzyl alcohol (mutant L416W, pH 7, 25°C); 0.81 s-1 for Vanillyl alcohol (mutant L416W, pH 7, 25°C); 1.17 s-1 for 3-Hydroxybenzyl alcohol (mutant L416W, pH 7, 25°C); 2.05 s-1 for isovanillyl alcohol (mutant L416W, pH 7, 25°C); 2.96 s-1 for veratryl alcohol (mutant L416W, pH 7, 25°C); 3.49 s-1 for 4-anisyl alcohol (mutant L416W, pH 7, 25°C); 3.84 s-1 for benzyl alcohol (mutant L416W, pH 7, 25°C); 4.81 s-1 for 4-Hydroxybenzyl alcohol (wild-type, pH 7, 25°C); 6.13 s-1 for benzyl alcohol (wild-type, pH 7, 25°C); 7.02 s-1 for isovanillyl alcohol (wild-type, pH 7, 25°C); 7.5 s-1 for 3-Hydroxybenzyl alcohol (mutant L416F, pH 7, 25°C); 7.66 s-1 for 3-anisyl alcohol (wild-type, pH 7, 25°C); 8.03 s-1 for benzyl alcohol (mutant L416F, pH 7, 25°C); 8.67 s-1 for isovanillyl alcohol (mutant L416F, pH 7, 25°C); 8.77 s-1 for 4-Hydroxybenzyl alcohol (mutant L416F, pH 7, 25°C); 9.91 s-1 for 3-Hydroxybenzyl alcohol (wild-type, pH 7, 25°C); 11.3 s-1 for 3-anisyl alcohol (mutant L416W, pH 7, 25°C); 12.4 s-1 for veratryl alcohol (mutant L416F, pH 7, 25°C); 12.4 s-1 for 3-anisyl alcohol (mutant L416F, pH 7, 25°C); 12.5 s-1 for 4-anisyl alcohol (wild-type, pH 7, 25°C); 13.2 s-1 for veratryl alcohol (wild-type, pH 7, 25°C); 14.2 s-1 for 4-anisyl alcohol (mutant L416F, pH 7, 25°C); 14.7 s-1 for Vanillyl alcohol (wild-type, pH 7, 25°C); 17.3 s-1 for (2E,4E)-hexa-2,4-dien-1-ol (mutant L416W, pH 7, 25°C); 21.3 s-1 for Vanillyl alcohol (mutant L416F, pH 7, 25°C); 48.3 s-1 for (2E,4E)-hexa-2,4-dien-1-ol (wild-type, pH 7, 25°C); 68.4 s-1 for (2E,4E)-hexa-2,4-dien-1-ol (mutant L416F, pH 7, 25°C)
kcat/KM: 1.2 mM-1 s-1 for 4-Hydroxybenzyl alcohol (mutant L416W, pH 7, 25°C); 1.9 mM-1 s-1 for Vanillyl alcohol (mutant L416W, pH 7, 25°C); 4.2 mM-1 s-1 for 3-Hydroxybenzyl alcohol (mutant L416W, pH 7, 25°C); 4.3 mM-1 s-1 for veratryl alcohol (mutant L416W, pH 7, 25°C); 13.3 mM-1 s-1 for isovanillyl alcohol (mutant L416W, pH 7, 25°C); 21.8 mM-1 s-1 for Vanillyl alcohol (mutant L416F, pH 7, 25°C); 25 mM-1 s-1 for 3-Hydroxybenzyl alcohol (mutant L416F, pH 7, 25°C); 27.3 mM-1 s-1 for isovanillyl alcohol (mutant L416F, pH 7, 25°C); 29.3 mM-1 s-1 for veratryl alcohol (mutant L416F, pH 7, 25°C); 53.9 mM-1 s-1 for 4-Hydroxybenzyl alcohol (mutant L416F, pH 7, 25°C); 85.5 mM-1 s-1 for 4-Hydroxybenzyl alcohol (wild-type, pH 7, 25°C); 167 mM-1 s-1 for isovanillyl alcohol (wild-type, pH 7, 25°C); 273 mM-1 s-1 for veratryl alcohol (wild-type, pH 7, 25°C); 361 mM-1 s-1 for 3-anisyl alcohol (mutant L416F, pH 7, 25°C); 367 mM-1 s-1 for 3-anisyl alcohol (mutant L416W, pH 7, 25°C); 461 mM-1 s-1 for 4-anisyl alcohol (mutant L416W, pH 7, 25°C); 665 mM-1 s-1 for benzyl alcohol (mutant L416W, pH 7, 25°C); 740 mM-1 s-1 for 4-anisyl alcohol (mutant L416F, pH 7, 25°C); 1020 mM-1 s-1 for benzyl alcohol (mutant L416F, pH 7, 25°C); 1080 mM-1 s-1 for 4-anisyl alcohol (wild-type, pH 7, 25°C); 1750 mM-1 s-1 for 3-Hydroxybenzyl alcohol (wild-type, pH 7, 25°C); 1940 mM-1 s-1 for 3-anisyl alcohol (wild-type, pH 7, 25°C); 2350 mM-1 s-1 for Vanillyl alcohol (wild-type, pH 7, 25°C); 2460 mM-1 s-1 for (2E,4E)-hexa-2,4-dien-1-ol (mutant L416W, pH 7, 25°C); 3100 mM-1 s-1 for (2E,4E)-hexa-2,4-dien-1-ol (wild-type, pH 7, 25°C); 4180 mM-1 s-1 for (2E,4E)-hexa-2,4-dien-1-ol (mutant L416F, pH 7, 25°C); 5060 mM-1 s-1 for benzyl alcohol (wild-type, pH 7, 25°C)
Post-translational modification: glycoprotein (the amino acid sequence contains four and seven possible sites of N-glycosylation and O-glycosylation, respectively)
Variants: L416F (mutation decreases the activity with aromatic alcohols but maintains the activity with trans,trans-2,4-hexadien-1-ol); L416W (mutation decreases the activity with aromatic alcohols but maintains the activity with trans,trans-2,4-hexadien-1-ol)
Subunits: x * 62600, calculated from sequence, x * 65600, SDS-PAGE of endoH-treated protein
pH optimum: 7 (assay at)
pH range: 6-8
pI: 6.7 (calculated from sequence)
Cloning: expression in Pichia pastoris

Johnson, H.C.; Zhang, S.; Fryszkowska, A.; Ruccolo, S.; Robaire, S.A.; Klapars, A.; Patel, N.R.; Whittaker, A.M.; Huffman, M.A.; Strotman, N.A. Biocatalytic oxidation of alcohols using galactose oxidase and a manganese(III) activator for the synthesis of islatravir (2021), Org. Biomol. Chem., 19, 1620-1625 .
Organisms: Fusarium graminearum
Protein: GAOA (P0CS93) (cf. EC 1.1.3.9)
Substrates and products: (2E)-3-phenylprop-2-en-1-ol + O2 -> (2E)-3-phenylprop-2-enal + H2O2; 4-chlorobenzyl alcohol + O2 -> 4-chlorobenzaldehyde + H2O2; 4-methoxybenzyl alcohol + O2 -> 4-methoxybenzaldehyde + H2O2; benzyl alcohol + O2 -> benzaldehyde + H2O2
Application: synthesis (Mn(OAc)3 functions as a suitable activator for several commercially available variants of GOase with a series of alcohol substrates. Use of the Mn(OAc)3 additive is also compatible with biocatalytic synthesis of islatravir and subsequent biocatalytic steps in the islatravir-forming cascade)